MCM4: innate immunity interactions
Curated in InnateDB. Organism: Homo sapiens.

- Complex of 9 interactors (physical association). anti bait coimmunoprecipitation, epithelial cell, cervical cancer cell line, PMID 24299456
- MCM4 interacts with MCM7 (physical association). affinity chromatography technology, PMID 9099751; affinity chromatography technology, PMID 8798650; affinity chromatography technology, PMID 12207017; anti bait coimmunoprecipitation, PMID 22540012; anti bait coimmunoprecipitation, PMID 24299456; pull down, PMID 24299456
- MCM4 interacts with Stat3 (physical association). pull down, epithelial cell, embryonic kidney cell line, PMID 24013128